EC 3.6.3.9: Na+/K+-exchanging ATPase (BRENDA)
Reaction: ATP + H2O + Na+/in + K+/out = ADP + phosphate + Na+/out + K+/in
Class: Hydrolases > Acting on acid anhydrides > Acting on acid anhydrides to catalyse transmembrane movement of substances
Synonyms: (Na+ + K+)-activated ATPase, (Na+ + K+)-ATPase, (Na+, K+)-ATPase, (Na+, K+)-dependent ATPase, (Na+,K+)-activated ATPase, (Na+-K+)-ATPase, alpha2Na+/K+-ATPase, ATP1a1, atp1a1a, ATPalpha, E.C.3.6.1.37, EC 3.6.1.3, EC 3.6.1.37, Na pump, Na(+)-K(+)-exchanging ATPase, Na+ pump, Na+, K+ -ATPase, Na+, K+-ATPase, Na+,K+ pump, Na+,K+-adenosine triphosphatase, Na+,K+-ATPase, Na+,K+-pump, Na+-K+ ATPase, Na+-K+ pump, Na+-K+ pump alpha1-isoform, Na+-K+ pump alpha2-isoform, Na+-K+-ATPase, Na+-K+-ATPase alpha2-isoform, Na+-K+-pump, Na+/K+ -ATPase, Na+/K+ ATPase, Na+/K+ pump, Na+/K+-ATPase, Na+K+-ATPase, Na+K+ATPase, Na, K-ATPase, Na,K pump, Na,K-activated ATPase, Na,K-adenosine triphosphatase, Na,K-ATPase, Na,K-Pump, Na-K-ATPase, Na/K pump, Na/K-ATPase, NKA, Nkaalpha protein, nkaalpha1, nkaalpha3a, nkaalpha3b, renal sodium-potassium pump, SNaK1, sodium potassium adenosinetriphosphatase, sodium pump, sodium-potassium pump, sodium/potassium ATPase